Relations of Homo sapiens MROH6 in Comparative Toxicogenomics Database, through Pathway Commons
Gene-to-gene relations here were derived automatically, often by joining two papers through a shared chemical. They need not mean that one gene acts on the other.

MROH6 has its expression controlled by TGFB1 [PMID 30165855].
MROH6 is affected by 17beta-estradiol [PMID 30165855]; Resveratrol [PMID 23557933]; aflatoxin B1 [PMID 30157460]; all-trans-retinoic acid [PMID 23830798]; aristolochic acid A [PMID 33212167]; benzo[a]pyrene [PMID 27901495, 30157460]; benzo[e]pyrene [PMID 30157460]; lead(0) [PMID 19921347]; methapyrilene [PMID 30157460]; ozone [PMID 35430440]; silicon dioxide [PMID 25895662]; sunitinib [PMID 31533062]; urethane [PMID 28818685]; valproic acid [PMID 29154799].